# Viminol
KEGG drug group DG00829

Members:
* D07295  Viminol (INN)
* D08674  Viminol 4-hydroxybenzoate

Comment:
* ATC code: N02BG05
